Category: Alobar Holoprosencephaly
Organism: Homo sapiens
Source: DisGeNet, disease

Members (15):
1. CDON, CRIPTO, DISP1, DLL1, FGF8, FOXH1, GAS1, GLI2, NODAL, PTCH1, SHH, SIX3, TGIF1, TWSG1, ZIC2